MNXR172664: 14850

Reaction: Proline betaine [side 1] + Na(+) [side 2] = Proline betaine [side 2] + Na(+) [side 1]
Mass and charge balanced. Transport between compartments.
Compounds:
- Proline betaine (MNXM1100081; sabiorkM:30768)
- Na(+) (MNXM27; chebi:29101), Na, charge 1, SMILES [Na+]

The same reaction in each source database:
- SABIO-RK 14850#2 (14850): Na+ [inside] + Proline betaine [outside] <=> Na+ [outside] + Proline betaine [inside]
